Candidate Homo sapiens genes, from OCR of the figure and alias matching: WAS, IL2RG, EMP2, CD40LG, FAS, GUK1, MFAP1, AMD1, BRAP, WDTC1, NT5C2

Caption: Schematic representation of the purine nucleotide synthesis pathway in yeast. The solid thin lines represent the plasma membrane. ADP: adenosine-5'-diphosphate; AMP: adenosine-5'-monophosphate; ATP: adenosine-5'-triphosphate; GDP: guanosine-5'-diphosphate; GMP: guanosine-5'-monophosphate; GTP: guanosine-5'-triphosphate; IMP: inosine-5'-monophosphate; PRPP: 5-phosphoribosyl-1-pyrophosphate; SAMP: S-adenosine-5'-monophosphate; XMP: xanthosine-5'-monophosphate. Genes are shown in grey italic font and encode the following enzymatic activities: AAH1: adenine deaminase; ADE8: 5'-phosphoribosylglycinamide formyltransferase; ADE12: adenylosuccinate synthetase; ADE13: adenylosuccinate lyase; ADK1: AMP kinase; AMD1: AMP deaminase; APT1: adenine phosphoribosyltransferase; FCY2: purine cytosine permease; GUA1: GMP synthetase; GUK1: GMP kinase; HPT1: hypoxanthine-guanine phosphoribosyltransferase; IMD2, IMD3, and IMD4: IMP dehydrogenases (IMD1 is not indicated here because it is not expressed and is thought to be a pseudogene). Mycophenolic acid (MPA) inhibits IMP dehydrogenases.
Paper: Guanylic nucleotide starvation affects Saccharomyces cerevisiae mother-daughter separation and may be a signal for entry into quiescence. Isabelle Sagot, et al. BMC Cell Biol. 2005;6:24-24. PMC1274246, Figure 1
Pathway figure: The purine nucleotide synthesis pathway in yeast
